Organism: Trichormus variabilis (strain ATCC 29413 / PCC 7937) (Anabaena variabilis)

Sub-pathway: protoheme from protoporphyrin-IX
Step 1 of 1: Ferrochelatase, gene hemH (Ava_1574), UniProt Q3MCT9, EC 4.98.1.1
  heme b + 2 H(+) = protoporphyrin IX + Fe(2+) [RHEA:22584]
  Location: Cytoplasm
  Function: Catalyzes the ferrous insertion into protoporphyrin IX.
  Evidence for the pathway: by sequence model

Pathway: protoheme biosynthesis (porphyrin-containing compound metabolism) in Trichormus variabilis (strain ATCC 29413 / PCC 7937) (Anabaena variabilis).
